Reaction: Cl- + 2 H+ + FAD + Premalbrancheamide <-> FADH2 + Isomalbrancheamide B (SABIO-RK)

Malbranchea aurantiaca: Acting on paired donors with incorporation of molecular oxygen (EC 1.14), malA (L0E155). Source: Function and Structure of MalA/MalA', Iterative Halogenases for Late-Stage C-H Functionalization of Indole Alkaloids (PMID 28777910).
  - H+ + Cl- + Premalbrancheamide + FAD => Isomalbrancheamide B + FADH2; rate law Michaelis-Menten; recombinant; concentration(Cl-) 0.05 M, concentration(FAD) 0.0001 M, concentration(unknown compound) 1.8e-06 M, concentration(Premalbrancheamide) 5e-06 to 8e-05 M, kcat/Km(Premalbrancheamide) 200.3 ± 0.3333 M^-1 s^-1, kcat 0.0015 ± 0.0008333 s^-1, Km(Premalbrancheamide) 7.5e-06 ± 2.9e-06 M